phosphoenolpyruvate carboxykinase (ATP)
Rhea reaction RHEA:18617 (part 1 of 2)

Enzyme classification: EC 4.1.1.49, phosphoenolpyruvate carboxykinase (ATP)
Equation: oxaloacetate + ATP = phosphoenolpyruvate + ADP + CO2
Participants:
- oxaloacetate [oxaloacetate(2−)]: CHEBI:16452; formula C4H2O5, charge -2; SMILES O=C([O-])CC(=O)C(=O)[O-]
- ATP [ATP(4−)]: CHEBI:30616; formula C10H12N5O13P3, charge -4; SMILES Nc1ncnc2c1ncn2[C@@H]1O[C@H](COP(=O)([O-])OP(=O)([O-])OP(=O)([O-])[O-])[C@@H](O)[C@H]1O
- phosphoenolpyruvate [phosphonatoenolpyruvate]: CHEBI:58702; formula C3H2O6P, charge -3; SMILES C=C(OP(=O)([O-])[O-])C(=O)[O-]
- ADP [ADP(3−)]: CHEBI:456216; formula C10H12N5O10P2, charge -3; SMILES Nc1ncnc2c1ncn2[C@@H]1O[C@H](COP(=O)([O-])OP(=O)([O-])[O-])[C@@H](O)[C@H]1O
- CO2 [carbon dioxide]: CHEBI:16526; formula CO2, charge 0; SMILES O=C=O
Reaction SMILES (left to right): O=C([O-])CC(=O)C(=O)[O-].NC1=NC=NC2=C1N=CN2[C@@H]1O[C@H](COP(=O)([O-])OP(=O)([O-])OP(=O)([O-])[O-])[C@@H](O)[C@H]1O>>C=C(OP(=O)([O-])[O-])C(=O)[O-].NC1=NC=NC2=C1N=CN2[C@@H]1O[C@H](COP(=O)([O-])OP(=O)([O-])[O-])[C@@H](O)[C@H]1O.O=C=O
Status: approved, chemically balanced.
Gene Ontology function: GO:0004612 phosphoenolpyruvate carboxykinase (ATP) activity
Cross-references: M-CSA M0051; EcoCyc PEPCARBOXYKIN-RXN; MetaCyc PEPCARBOXYKIN-RXN; KEGG R00341

Enzymes curated in Swiss-Prot (286 proteins, 282 organisms):
- Anaerobiospirillum succiniciproducens: pckA, Phosphoenolpyruvate carboxykinase (ATP) (O09460; experimental; PMID:8436945, PMID:9172347)
- Arabidopsis thaliana (Mouse-ear cress): PCK2, Phosphoenolpyruvate carboxykinase (ATP) 2 (B5X574; by similarity); PCK1, Phosphoenolpyruvate carboxykinase (ATP) 1 (Q9T074; experimental; PMID:19807880)
- Escherichia coli (strain K12): pckA, Phosphoenolpyruvate carboxykinase (ATP) (P22259; experimental; PMID:6986370)
- Actinobacillus pleuropneumoniae serotype 3 (strain JL03): pckA, Phosphoenolpyruvate carboxykinase (ATP) (B0BP80; by sequence model)
- Actinobacillus pleuropneumoniae serotype 5b (strain L20): pckA, Phosphoenolpyruvate carboxykinase (ATP) (A3N0G0; by sequence model)
- Actinobacillus pleuropneumoniae serotype 7 (strain AP76): pckA, Phosphoenolpyruvate carboxykinase (ATP) (B3H1D9; by sequence model)
- Actinobacillus succinogenes (strain ATCC 55618 / DSM 22257 / CCUG 43843 / 130Z): pckA, Phosphoenolpyruvate carboxykinase (ATP) (A6VKV4; by sequence model)
- Aeropyrum pernix (strain ATCC 700893 / DSM 11879 / JCM 9820 / NBRC 100138 / K1): pckA, Phosphoenolpyruvate carboxykinase (ATP) (Q9YG68; by sequence model)
- Afipia carboxidovorans (strain ATCC 49405 / DSM 1227 / KCTC 32145 / OM5) (Oligotropha carboxidovorans): pckA, Phosphoenolpyruvate carboxykinase (ATP) (B6JJT0; by sequence model)
- Agathobacter rectalis (strain ATCC 33656 / DSM 3377 / JCM 17463 / KCTC 5835 / VPI 0990) (Eubacterium rectale): pckA, Phosphoenolpyruvate carboxykinase (ATP) (C4ZBL1; by sequence model)
- Agrobacterium fabrum (strain C58 / ATCC 33970) (Agrobacterium tumefaciens (strain C58)): pckA, Phosphoenolpyruvate carboxykinase (ATP) (Q8UJ94; by sequence model)
- Aliivibrio fischeri (strain ATCC 700601 / ES114) (Vibrio fischeri): pckA, Phosphoenolpyruvate carboxykinase (ATP) (Q5E1X3; by sequence model)
- Aliivibrio fischeri (strain MJ11) (Vibrio fischeri): pckA, Phosphoenolpyruvate carboxykinase (ATP) (B5FCE7; by sequence model)
- Aliivibrio salmonicida (strain LFI1238) (Vibrio salmonicida (strain LFI1238)): pckA, Phosphoenolpyruvate carboxykinase (ATP) (B6EGP7; by sequence model)
- Alkaliphilus oremlandii (strain OhILAs) (Clostridium oremlandii (strain OhILAs)): pckA, Phosphoenolpyruvate carboxykinase (ATP) (A8MEV2; by sequence model)
- Amoebophilus asiaticus (strain 5a2): pckA, Phosphoenolpyruvate carboxykinase (ATP) (B3ET45; by sequence model)
- Aspergillus nidulans (strain FGSC A4 / ATCC 38163 / CBS 112.46 / NRRL 194 / M139) (Emericella nidulans): acuF, Phosphoenolpyruvate carboxykinase (ATP) (Q96UL8)
- Azobacteroides pseudotrichonymphae genomovar. CFP2: pckA, Phosphoenolpyruvate carboxykinase (ATP) (B6YRN4; by sequence model)
- Azorhizobium caulinodans (strain ATCC 43989 / DSM 5975 / JCM 20966 / LMG 6465 / NBRC 14845 / NCIMB 13405 / ORS 571): pckA, Phosphoenolpyruvate carboxykinase (ATP) (A8ILP8; by sequence model)
- Bacillus anthracis: pckA, Phosphoenolpyruvate carboxykinase (ATP) (Q81KH8; by sequence model)
- Bacillus anthracis (strain A0248): pckA, Phosphoenolpyruvate carboxykinase (ATP) (C3PCC6; by sequence model)
- Bacillus cereus (strain 03BB102): pckA, Phosphoenolpyruvate carboxykinase (ATP) (C1EW38; by sequence model)
- Bacillus cereus (strain AH187): pckA, Phosphoenolpyruvate carboxykinase (ATP) (B7HSV7; by sequence model)
- Bacillus cereus (strain AH820): pckA, Phosphoenolpyruvate carboxykinase (ATP) (B7JT33; by sequence model)
- Bacillus cereus (strain ATCC 10987 / NRS 248): pckA, Phosphoenolpyruvate carboxykinase (ATP) (Q72YV4; by sequence model)
- Bacillus cereus (strain ATCC 14579 / DSM 31 / CCUG 7414 / JCM 2152 / NBRC 15305 / NCIMB 9373 / NCTC 2599 / NRRL B-3711): pckA, Phosphoenolpyruvate carboxykinase (ATP) (Q816Q7; by sequence model)
- Bacillus cereus (strain B4264): pckA, Phosphoenolpyruvate carboxykinase (ATP) (B7H9C8; by sequence model)
- Bacillus cereus (strain G9842): pckA, Phosphoenolpyruvate carboxykinase (ATP) (B7IL29; by sequence model)
- Bacillus cereus (strain Q1): pckA, Phosphoenolpyruvate carboxykinase (ATP) (B9J266; by sequence model)
- Bacillus cereus (strain ZK / E33L): pckA, Phosphoenolpyruvate carboxykinase (ATP) (Q632S4; by sequence model)
- Bacillus cytotoxicus (strain DSM 22905 / CIP 110041 / 391-98 / NVH 391-98): pckA, Phosphoenolpyruvate carboxykinase (ATP) (A7GU41; by sequence model)
- Bacillus licheniformis (strain ATCC 14580 / DSM 13 / JCM 2505 / CCUG 7422 / NBRC 12200 / NCIMB 9375 / NCTC 10341 / NRRL NRS-1264 / Gibson 46): pckA, Phosphoenolpyruvate carboxykinase (ATP) (Q65FV7; by sequence model)
- Bacillus mycoides (strain KBAB4) (Bacillus weihenstephanensis): pckA, Phosphoenolpyruvate carboxykinase (ATP) (A9VLC7; by sequence model)
- Bacillus pumilus (strain SAFR-032): pckA, Phosphoenolpyruvate carboxykinase (ATP) (A8FGH8; by sequence model)
- Bacillus subtilis (strain 168): pckA, Phosphoenolpyruvate carboxykinase (ATP) (P54418; by sequence model)
- Bacillus thuringiensis (strain Al Hakam): pckA, Phosphoenolpyruvate carboxykinase (ATP) (A0RJZ8; by sequence model)
- Bacillus thuringiensis subsp. konkukian (strain 97-27): pckA, Phosphoenolpyruvate carboxykinase (ATP) (Q6HCB3; by sequence model)
- Bacillus velezensis (strain DSM 23117 / BGSC 10A6 / LMG 26770 / FZB42) (Bacillus amyloliquefaciens subsp. plantarum): pckA, Phosphoenolpyruvate carboxykinase (ATP) (A7Z7Z0; by sequence model)
- Bacteroides fragilis (strain ATCC 25285 / DSM 2151 / CCUG 4856 / JCM 11019 / LMG 10263 / NCTC 9343 / Onslow / VPI 2553 / EN-2): pckA, Phosphoenolpyruvate carboxykinase (ATP) (Q5L7N5; by sequence model)
- Bacteroides fragilis (strain YCH46): pckA, Phosphoenolpyruvate carboxykinase (ATP) (Q64MV4; by sequence model)
- Bacteroides thetaiotaomicron (strain ATCC 29148 / DSM 2079 / JCM 5827 / CCUG 10774 / NCTC 10582 / VPI-5482 / E50): pckA, Phosphoenolpyruvate carboxykinase (ATP) (Q8A414; by sequence model)
- Baumannia cicadellinicola subsp. Homalodisca coagulata: pckA, Phosphoenolpyruvate carboxykinase (ATP) (Q1LU72; by sequence model)
- Bradyrhizobium diazoefficiens (strain JCM 10833 / BCRC 13528 / IAM 13628 / NBRC 14792 / USDA 110): pckA, Phosphoenolpyruvate carboxykinase (ATP) (Q89BK7; by sequence model)
- Bradyrhizobium sp. (strain BTAi1 / ATCC BAA-1182): pckA, Phosphoenolpyruvate carboxykinase (ATP) (A5EST5; by sequence model)
- Bradyrhizobium sp. (strain ORS 278): pckA, Phosphoenolpyruvate carboxykinase (ATP) (A4YL90; by sequence model)
- Brevibacillus brevis (strain 47 / JCM 6285 / NBRC 100599): pckA, Phosphoenolpyruvate carboxykinase (ATP) (C0ZL09; by sequence model)
- Brucella anthropi (strain ATCC 49188 / DSM 6882 / CCUG 24695 / JCM 21032 / LMG 3331 / NBRC 15819 / NCTC 12168 / Alc 37) (Ochrobactrum anthropi): pckA, Phosphoenolpyruvate carboxykinase (ATP) (A6WX47; by sequence model)
- Brucella canis (strain ATCC 23365 / NCTC 10854 / RM-666): pckA, Phosphoenolpyruvate carboxykinase (ATP) (A9M9S3; by sequence model)
- Brucella melitensis biotype 1 (strain ATCC 23456 / CCUG 17765 / NCTC 10094 / 16M): pckA, Phosphoenolpyruvate carboxykinase (ATP) (Q8YE41; by sequence model)
- Brucella suis biovar 1 (strain 1330): pckA, Phosphoenolpyruvate carboxykinase (ATP) (Q8FY05; by sequence model)
- Caldanaerobacter subterraneus subsp. tengcongensis (strain DSM 15242 / JCM 11007 / NBRC 100824 / MB4) (Thermoanaerobacter tengcongensis): pckA, Phosphoenolpyruvate carboxykinase (ATP) (Q8R943; by sequence model)
- Campylobacter jejuni (strain RM1221): pckA, Phosphoenolpyruvate carboxykinase (ATP) (Q5HUM7; by sequence model)
- Campylobacter jejuni subsp. doylei (strain ATCC BAA-1458 / RM4099 / 269.97): pckA, Phosphoenolpyruvate carboxykinase (ATP) (A7H3B9; by sequence model)
- Campylobacter jejuni subsp. jejuni serotype O:2 (strain ATCC 700819 / NCTC 11168): pckA, Phosphoenolpyruvate carboxykinase (ATP) (Q9PP01; by sequence model)
- Campylobacter jejuni subsp. jejuni serotype O:23/36 (strain 81-176): pckA, Phosphoenolpyruvate carboxykinase (ATP) (A1VZR5; by sequence model)
- Campylobacter jejuni subsp. jejuni serotype O:6 (strain 81116 / NCTC 11828): pckA, Phosphoenolpyruvate carboxykinase (ATP) (A8FLY1; by sequence model)
- Campylobacter lari (strain RM2100 / D67 / ATCC BAA-1060): pckA, Phosphoenolpyruvate carboxykinase (ATP) (B9KD79; by sequence model)
- Candida albicans (Yeast): PCK1, Phosphoenolpyruvate carboxykinase (ATP) (O13434)
- Candida glabrata (strain ATCC 2001 / BCRC 20586 / JCM 3761 / NBRC 0622 / NRRL Y-65 / CBS 138) (Yeast) (Nakaseomyces glabratus): PCK1, Phosphoenolpyruvate carboxykinase (ATP) (Q6FRR0)
- Cereibacter sphaeroides (strain ATCC 17023 / DSM 158 / JCM 6121 / CCUG 31486 / LMG 2827 / NBRC 12203 / NCIMB 8253 / ATH 2.4.1.) (Rhodobacter sphaeroides): pckA, Phosphoenolpyruvate carboxykinase (ATP) (Q3J5V6; by sequence model)
- Cereibacter sphaeroides (strain ATCC 17025 / ATH 2.4.3) (Rhodobacter sphaeroides): pckA, Phosphoenolpyruvate carboxykinase (ATP) (A4WVP0; by sequence model)
- Cereibacter sphaeroides (strain ATCC 17029 / ATH 2.4.9) (Rhodobacter sphaeroides): pckA, Phosphoenolpyruvate carboxykinase (ATP) (A3PGG3; by sequence model)
- Chelativorans sp. (strain BNC1): pckA, Phosphoenolpyruvate carboxykinase (ATP) (Q11CK2; by sequence model)
- Christiangramia forsetii (strain DSM 17595 / CGMCC 1.15422 / KT0803) (Gramella forsetii): pckA, Phosphoenolpyruvate carboxykinase (ATP) (A0LXJ9; by sequence model)
- Citrobacter koseri (strain ATCC BAA-895 / CDC 4225-83 / SGSC4696): pckA, Phosphoenolpyruvate carboxykinase (ATP) (A8AQV7; by sequence model)
- Colwellia psychrerythraea (strain 34H / ATCC BAA-681) (Vibrio psychroerythus): pckA, Phosphoenolpyruvate carboxykinase (ATP) (Q47VD0; by sequence model)
- Coxiella burnetii (strain CbuG_Q212) (Coxiella burnetii (strain Q212)): pckA, Phosphoenolpyruvate carboxykinase (ATP) (B6J3V5; by sequence model)
- Coxiella burnetii (strain CbuK_Q154) (Coxiella burnetii (strain Q154)): pckA, Phosphoenolpyruvate carboxykinase (ATP) (B6J6M2; by sequence model)
- Coxiella burnetii (strain Dugway 5J108-111): pckA, Phosphoenolpyruvate carboxykinase (ATP) (A9KDE5; by sequence model)
- Coxiella burnetii (strain RSA 331 / Henzerling II): pckA, Phosphoenolpyruvate carboxykinase (ATP) (A9NBT9; by sequence model)
- Coxiella burnetii (strain RSA 493 / Nine Mile phase I): pckA, Phosphoenolpyruvate carboxykinase (ATP) (Q83A19; by sequence model)
- Cronobacter sakazakii (strain ATCC BAA-894) (Enterobacter sakazakii): pckA, Phosphoenolpyruvate carboxykinase (ATP) (A7MGC5; by sequence model)
- Cucumis sativus (Cucumber): PCK, Phosphoenolpyruvate carboxykinase (ATP) (P42066)
- Deinococcus geothermalis (strain DSM 11300 / CIP 105573 / AG-3a): pckA, Phosphoenolpyruvate carboxykinase (ATP) (Q1IZ41; by sequence model)
- Deinococcus radiodurans (strain ATCC 13939 / DSM 20539 / JCM 16871 / CCUG 27074 / LMG 4051 / NBRC 15346 / NCIMB 9279 / VKM B-1422 / R1): pckA, Phosphoenolpyruvate carboxykinase (ATP) (Q9RVP6; by sequence model)
- Dictyostelium discoideum (Social amoeba): pckA, Phosphoenolpyruvate carboxykinase (ATP) (Q75JD5)
- Dinoroseobacter shibae (strain DSM 16493 / NCIMB 14021 / DFL 12): pckA, Phosphoenolpyruvate carboxykinase (ATP) (A8LLF2; by sequence model)
- Ectopseudomonas mendocina (strain ymp) (Pseudomonas mendocina): pckA, Phosphoenolpyruvate carboxykinase (ATP) (A4XP75; by sequence model)
- Edwardsiella ictaluri (strain 93-146): pckA, Phosphoenolpyruvate carboxykinase (ATP) (C5BGS4; by sequence model)
- Enterobacter sp. (strain 638): pckA, Phosphoenolpyruvate carboxykinase (ATP) (A4WFJ1; by sequence model)
- Eremothecium gossypii (strain ATCC 10895 / CBS 109.51 / FGSC 9923 / NRRL Y-1056) (Yeast) (Ashbya gossypii): PCK1, Phosphoenolpyruvate carboxykinase (ATP) (Q753M0)
- Erwinia tasmaniensis (strain DSM 17950 / CFBP 7177 / CIP 109463 / NCPPB 4357 / Et1/99): pckA, Phosphoenolpyruvate carboxykinase (ATP) (B2VJU9; by sequence model)
- Escherichia coli (strain 55989 / EAEC): pckA, Phosphoenolpyruvate carboxykinase (ATP) (B7L4T1; by sequence model)
- Escherichia coli (strain ATCC 8739 / DSM 1576 / NBRC 3972 / NCIMB 8545 / WDCM 00012 / Crooks): pckA, Phosphoenolpyruvate carboxykinase (ATP) (B1IP62; by sequence model)
- Escherichia coli (strain K12 / DH10B): pckA, Phosphoenolpyruvate carboxykinase (ATP) (B1X750; by sequence model)
- Escherichia coli (strain K12 / MC4100 / BW2952): pckA, Phosphoenolpyruvate carboxykinase (ATP) (C4ZUQ8; by sequence model)
- Escherichia coli (strain SE11): pckA, Phosphoenolpyruvate carboxykinase (ATP) (B6I2W3; by sequence model)
- Escherichia coli (strain SMS-3-5 / SECEC): pckA, Phosphoenolpyruvate carboxykinase (ATP) (B1LHK1; by sequence model)
- Escherichia coli O127:H6 (strain E2348/69 / EPEC): pckA, Phosphoenolpyruvate carboxykinase (ATP) (B7UKA7; by sequence model)
- Escherichia coli O139:H28 (strain E24377A / ETEC): pckA, Phosphoenolpyruvate carboxykinase (ATP) (A7ZST1; by sequence model)
- Escherichia coli O157:H7: pckA, Phosphoenolpyruvate carboxykinase (ATP) (Q8X733; by sequence model)
- Escherichia coli O157:H7 (strain EC4115 / EHEC): pckA, Phosphoenolpyruvate carboxykinase (ATP) (B5YTV3; by sequence model)
- Escherichia coli O17:K52:H18 (strain UMN026 / ExPEC): pckA, Phosphoenolpyruvate carboxykinase (ATP) (B7NE08; by sequence model)
- Escherichia coli O1:K1 / APEC: pckA, Phosphoenolpyruvate carboxykinase (ATP) (A1AGS9; by sequence model)
- Escherichia coli O45:K1 (strain S88 / ExPEC): pckA, Phosphoenolpyruvate carboxykinase (ATP) (B7MDM9; by sequence model)
- Escherichia coli O6:H1 (strain CFT073 / ATCC 700928 / UPEC): pckA, Phosphoenolpyruvate carboxykinase (ATP) (Q8FCU4; by sequence model)
- Escherichia coli O6:K15:H31 (strain 536 / UPEC): pckA, Phosphoenolpyruvate carboxykinase (ATP) (Q0TC64; by sequence model)
- Escherichia coli O7:K1 (strain IAI39 / ExPEC): pckA, Phosphoenolpyruvate carboxykinase (ATP) (B7NMG6; by sequence model)
- Escherichia coli O8 (strain IAI1): pckA, Phosphoenolpyruvate carboxykinase (ATP) (B7M1V7; by sequence model)
- Escherichia coli O81 (strain ED1a): pckA, Phosphoenolpyruvate carboxykinase (ATP) (B7N136; by sequence model)
- Escherichia coli O9:H4 (strain HS): pckA, Phosphoenolpyruvate carboxykinase (ATP) (A8A5L1; by sequence model)
- Escherichia fergusonii (strain ATCC 35469 / DSM 13698 / CCUG 18766 / IAM 14443 / JCM 21226 / LMG 7866 / NBRC 102419 / NCTC 12128 / CDC 0568-73): pckA, Phosphoenolpyruvate carboxykinase (ATP) (B7LSA4; by sequence model)
- Flavobacterium johnsoniae (strain ATCC 17061 / DSM 2064 / JCM 8514 / BCRC 14874 / CCUG 350202 / NBRC 14942 / NCIMB 11054 / UW101) (Cytophaga johnsonae): pckA, Phosphoenolpyruvate carboxykinase (ATP) (A5FK68; by sequence model)
- Fusobacterium nucleatum subsp. nucleatum (strain ATCC 25586 / DSM 15643 / BCRC 10681 / CIP 101130 / JCM 8532 / KCTC 2640 / LMG 13131 / VPI 4355): pckA, Phosphoenolpyruvate carboxykinase (ATP) (Q8REI2; by sequence model)
- Geobacillus kaustophilus (strain HTA426): pckA, Phosphoenolpyruvate carboxykinase (ATP) (Q5KW01; by sequence model)
- Geobacillus thermodenitrificans (strain NG80-2): pckA, Phosphoenolpyruvate carboxykinase (ATP) (A4IRZ2; by sequence model)
- Geobacter metallireducens (strain ATCC 53774 / DSM 7210 / GS-15): pckA, Phosphoenolpyruvate carboxykinase (ATP) (Q39QU2; by sequence model)
- Geobacter sp. (strain M21): pckA, Phosphoenolpyruvate carboxykinase (ATP) (C6E0Y2; by sequence model)
- Geotalea uraniireducens (strain Rf4) (Geobacter uraniireducens): pckA, Phosphoenolpyruvate carboxykinase (ATP) (A5GBF9; by sequence model)
- Gillisella ampelina (strain ATCC BAA-846 / DSM 112012 / S4) (Agrobacterium vitis): pckA, Phosphoenolpyruvate carboxykinase (ATP) (B9JXX4; by sequence model)
- Glaesserella parasuis serovar 5 (strain SH0165) (Haemophilus parasuis): pckA, Phosphoenolpyruvate carboxykinase (ATP) (B8F4W1; by sequence model)
- Haemophilus ducreyi (strain 35000HP / ATCC 700724): pckA, Phosphoenolpyruvate carboxykinase (ATP) (Q7VLT3; by sequence model)
- Haemophilus influenzae (strain 86-028NP): pckA, Phosphoenolpyruvate carboxykinase (ATP) (Q4QM91; by sequence model)
- Haemophilus influenzae (strain ATCC 51907 / DSM 11121 / KW20 / Rd): pckA, Phosphoenolpyruvate carboxykinase (ATP) (P43923; by sequence model)
- Haemophilus influenzae (strain PittEE): pckA, Phosphoenolpyruvate carboxykinase (ATP) (A5UDR5; by sequence model)
- Haemophilus influenzae (strain PittGG): pckA, Phosphoenolpyruvate carboxykinase (ATP) (A5UHW1; by sequence model)
- Hahella chejuensis (strain KCTC 2396): pckA, Phosphoenolpyruvate carboxykinase (ATP) (Q2SPF9; by sequence model)
- Halalkalibacterium halodurans (strain ATCC BAA-125 / DSM 18197 / FERM 7344 / JCM 9153 / C-125) (Bacillus halodurans): pckA, Phosphoenolpyruvate carboxykinase (ATP) (Q9K7Q7; by sequence model)
- Hamiltonella defensa subsp. Acyrthosiphon pisum (strain 5AT): pckA, Phosphoenolpyruvate carboxykinase (ATP) (C4K3J5; by sequence model)
- Histophilus somni (strain 129Pt) (Haemophilus somnus): pckA, Phosphoenolpyruvate carboxykinase (ATP) (Q0I554; by sequence model)
- Histophilus somni (strain 2336) (Haemophilus somnus): pckA, Phosphoenolpyruvate carboxykinase (ATP) (B0UWS7; by sequence model)
- Idiomarina loihiensis (strain ATCC BAA-735 / DSM 15497 / L2-TR): pckA, Phosphoenolpyruvate carboxykinase (ATP) (Q5QUN4; by sequence model)
- Kluyveromyces lactis (strain ATCC 8585 / CBS 2359 / DSM 70799 / NBRC 1267 / NRRL Y-1140 / WM37) (Yeast) (Candida sphaerica): PCK1, Phosphoenolpyruvate carboxykinase (ATP) (O43112)
- Lachnospira eligens (strain ATCC 27750 / DSM 3376 / VPI C15-48 / C15-B4) (Eubacterium eligens): pckA, Phosphoenolpyruvate carboxykinase (ATP) (C4Z0Q6; by sequence model)
- Leptospira biflexa serovar Patoc (strain Patoc 1 / ATCC 23582 / Paris): pckA, Phosphoenolpyruvate carboxykinase (ATP) (B0SPF0; by sequence model)
- Leptospira biflexa serovar Patoc (strain Patoc 1 / Ames): pckA, Phosphoenolpyruvate carboxykinase (ATP) (B0SFJ3; by sequence model)
- Leptospira interrogans serogroup Icterohaemorrhagiae serovar Lai (strain 56601): pckA, Phosphoenolpyruvate carboxykinase (ATP) (Q8F9E4; by sequence model)
- Leptospira interrogans serogroup Icterohaemorrhagiae serovar copenhageni (strain Fiocruz L1-130): pckA, Phosphoenolpyruvate carboxykinase (ATP) (Q72VT0; by sequence model)
- Lysinibacillus sphaericus (strain C3-41): pckA, Phosphoenolpyruvate carboxykinase (ATP) (B1HXZ6; by sequence model)
- Mannheimia succiniciproducens (strain KCTC 0769BP / MBEL55E): pckA, Phosphoenolpyruvate carboxykinase (ATP) (Q65Q60; by sequence model)
- Maricaulis maris (strain MCS10) (Caulobacter maris): pckA, Phosphoenolpyruvate carboxykinase (ATP) (Q0AQP4; by sequence model)
- Marinobacter nauticus (strain ATCC 700491 / DSM 11845 / VT8) (Marinobacter aquaeolei): pckA, Phosphoenolpyruvate carboxykinase (ATP) (A1U754; by sequence model)
- Mesorhizobium japonicum (strain LMG 29417 / CECT 9101 / MAFF 303099) (Mesorhizobium loti (strain MAFF 303099)): pckA, Phosphoenolpyruvate carboxykinase (ATP) (Q98CL7; by sequence model)
- Methylobacterium nodulans (strain LMG 21967 / CNCM I-2342 / ORS 2060): pckA, Phosphoenolpyruvate carboxykinase (ATP) (B8IMT2; by sequence model)
- Methylobacterium radiotolerans (strain ATCC 27329 / DSM 1819 / JCM 2831 / NBRC 15690 / NCIMB 10815 / 0-1): pckA, Phosphoenolpyruvate carboxykinase (ATP) (B1M6N5; by sequence model)
- Methylobacterium sp. (strain 4-46): pckA, Phosphoenolpyruvate carboxykinase (ATP) (B0UFE2; by sequence model)
